A biosynthetic gene cluster
Organism: Bacillus cereus (NCBI taxon 1396)
Biosynthetic class: NRPS, Type I; PKS
Locus: FJ430564.1
Annotation: completeness unknown, quality questionable.

Genes, in cluster order
- zmaA (ACM79805.1; 3336 aa, + strand): ZmaA. predicted role: biosynthetic; domain order PKS_KS(Hybrid-KS) - PKS_DHt - PKS_KR - PCP - PKS_KS(Hybrid-KS) - PKS_AT - PKS_KR - PCP - Condensation_LCL
- zmaB (ACM79806.1; 1907 aa, + strand): ZmaB. predicted role: biosynthetic; domain order AMP-binding - PCP - Condensation_LCL - AMP-binding - PCP
- zmaC (ACM79807.1; 883 aa, + strand): ZmaC. predicted role: biosynthetic, additional; domain order PCP - Condensation_LCL
- zmaD (AAD40107.1; 87 aa, + strand): ZmaD. predicted role: biosynthetic, additional; domain order PP-binding
- zmaE (AAD40109.1; 382 aa, + strand): ZmaE. predicted role: biosynthetic, additional; domains Acyl-CoA_dh_N, Acyl-CoA_dh_M, Acyl-CoA_dh_1
- zmaR (AAD40108.1; 375 aa, + strand): ZmaR
- zmaF (AAD40110.1; 405 aa, + strand): ZmaF. predicted role: biosynthetic, additional; domain order PKS_AT
- zmaG (AAR87756.1; 282 aa, + strand): ZmaG. predicted role: biosynthetic, additional
- zmaH (AAR87757.1; 81 aa, + strand): ZmaH. predicted role: biosynthetic, additional; domain order PP-binding
- zmaI (AAR87758.1; 397 aa, + strand): ZmaI. predicted role: biosynthetic, additional; domains Acyl-CoA_dh_N, Acyl-CoA_dh_M, Acyl-CoA_dh_1
- zmaJ (AAR87759.1; 525 aa, + strand): ZmaJ. predicted role: biosynthetic, additional; domain order AMP-binding
- zmaK (AAR87760.2; 2562 aa, + strand): ZmaK. predicted role: biosynthetic; domain order NRPS-COM_Nterm - Condensation_DCL - AMP-binding - PCP - PKS_KS(Hybrid-KS) - PKS_AT - PKS_KR - PCP
- zmaL (AAR87761.2; 358 aa, + strand): ZmaL. predicted role: biosynthetic, additional
- zmaM (ACM79808.1; 1027 aa, + strand): ZmaM. predicted role: biosynthetic, additional
- zmaN (ACM79809.1; 359 aa, + strand): ZmaN. predicted role: biosynthetic, additional; domain order FkbH
- zmaO (ACM79810.1; 1498 aa, + strand): ZmaO. predicted role: biosynthetic; domain order Condensation_Starter - AMP-binding - PCP - Epimerization - TIGR01720
- zmaP (ACM79811.1; 239 aa, + strand): ZmaP. predicted role: biosynthetic, additional; domain order Thioesterase
- zmaQ (ACM79812.1; 2178 aa, + strand): ZmaQ. predicted role: biosynthetic; domain order AMP-binding - PCP - Condensation_LCL - AMP-binding - PCP - Thioesterase
- zmaS (ACM79813.1; 262 aa, + strand): ZmaS. predicted role: biosynthetic, additional; domain order ACPS
- kabR (ACM79814.1; 350 aa, - strand): KabR. predicted role: regulatory
- kabA (ACM79815.1; 441 aa, + strand): KabA. predicted role: biosynthetic, additional; domain order Aminotran_1_2
- kabB (ACM79816.1; 286 aa, + strand): KabB. predicted role: biosynthetic, additional
- kabC (ACM79817.1; 349 aa, + strand): KabC. predicted role: biosynthetic, additional
- kabD (ACM79818.1; 378 aa, + strand): KabD
- zmaT (ACM79819.1; 310 aa, + strand): ZmaT. predicted role: biosynthetic, additional
- zmaU (ACM79820.1; 360 aa, + strand): ZmaU. predicted role: biosynthetic, additional; domains PALP
- zmaV (ACM79821.1; 322 aa, + strand): ZmaV. predicted role: biosynthetic, additional

References: PMID 8763956, PMID 10521664, PMID 14711631, PMID 19098220

This cluster makes zwittermicin A (MIBiG BGC0001059).

Compounds
- zwittermicin A: C13H28N6O8, 396.1969 Da; SMILES NC(CO)C(O)CC(O)[C@@H](N)[C@@H](O)[C@H](O)C(=O)NC(CNC(N)=O)C(N)=O; bioactivity: antibacterial, antifungal; database ids npatlas:NPA02819